Network: Zn to anterograde axonal transport
KEGG network element N01403, Homo sapiens
Type: Env factor

[Definition]
Zn2+ -> GSK3B -> MAPT -| (TUBA+TUBB)

[Steps]
1. Zn2+ (Zinc cation) activates GSK3B.
2. GSK3B activates MAPT.
3. MAPT inhibits (TUBA+TUBB) ((TUBA1A, TUBA1B, TUBA1C, TUBA3C, TUBA3D, TUBA3E, TUBA4A, TUBA8)+(TUBB, TUBB1, TUBB2A, TUBB2B, TUBB3, TUBB4A, TUBB4B, TUBB6, TUBB8)).

[Perturbants]
* C00038 (Zn2+)  Zinc cation

[Genes]
* GSK3B; glycogen synthase kinase 3 beta (GeneID 2932)
* MAPT; microtubule associated protein tau (GeneID 4137)
* TUBA1A; tubulin alpha 1a (GeneID 7846)
* TUBA1B; tubulin alpha 1b (GeneID 10376)
* TUBA1C; tubulin alpha 1c (GeneID 84790)
* TUBA3C; tubulin alpha 3c (GeneID 7278)
* TUBA3D; tubulin alpha 3d (GeneID 113457)
* TUBA3E; tubulin alpha 3e (GeneID 112714)
* TUBA4A; tubulin alpha 4a (GeneID 7277)
* TUBA8; tubulin alpha 8 (GeneID 51807)
* TUBB; tubulin beta class I (GeneID 203068)
* TUBB1; tubulin beta 1 class VI (GeneID 81027)
* TUBB2A; tubulin beta 2A class IIa (GeneID 7280)
* TUBB2B; tubulin beta 2B class IIb (GeneID 347733)
* TUBB3; tubulin beta 3 class III (GeneID 10381)
* TUBB4A; tubulin beta 4A class IVa (GeneID 10382)
* TUBB4B; tubulin beta 4B class IVb (GeneID 10383)
* TUBB6; tubulin beta 6 class V (GeneID 84617)
* TUBB8; tubulin beta 8 class VIII (GeneID 347688)

[Network maps]
* Alzheimer disease (nt06460)
* Pathways of neurodegeneration (nt06466)

[Pathways]
* Alzheimer disease (hsa05010)

[Diseases]
* Alzheimer disease (H00056)

[References]
* Li Y et al. Biometal Dyshomeostasis and Toxic Metal Accumulations in the Development of Alzheimer's Disease. Front Mol Neurosci 10:339 (2017) doi:10.3389/fnmol.2017.00339
* Wang L et al. Current understanding of metal ions in the pathogenesis of Alzheimer's disease. Transl Neurodegener 9:10 (2020) doi:10.1186/s40035-020-00189-z
* Wang ZX et al. Axonal transport defects in Alzheimer's disease. Mol Neurobiol 51:1309-21 (2015) doi:10.1007/s12035-014-8810-x
* Wang JZ et al. Tau hyperphosphorylation induces apoptotic escape and triggers neurodegeneration in Alzheimer's disease. Neurosci Bull 30:359-66 (2014) doi:10.1007/s12264-013-1415-y
